O1a-O2a:*-C1a:C1b-C1b
KEGG reaction class RC02123 (atom-type changes at the reaction centre, the different atoms and the matched atoms)

## Substrate-product pairs
1,4-alpha-D-Glucooligosaccharide / Oligosaccharide containing 6-methyl-D-glucose units

## Reactions
S-Adenosyl-L-methionine + 1,4-alpha-D-Glucooligosaccharide <=> S-Adenosyl-L-homocysteine + Oligosaccharide containing 6-methyl-D-glucose units (R04396)
